A compound

## Properties
- Formula: C6H10O5
- Exact mass: 162.0528
- Mol weight: 162.14

The compound described above: Diethyl pyrocarbonate
KEGG compound C11592

## Cross-references
- CAS: 1609-47-8
- PubChem: 13757
- ChEBI: 59051
- J-GLOBAL: J13.055I
